# acyl-[acyl-carrier protein]:phosphate acyltransferase
KEGG reaction R12240

[Equation]
Acyl-[acyl-carrier protein] + Orthophosphate <=> Acyl phosphate + Acyl-carrier protein

[Compounds]
  Orthophosphate (C00009, H3PO4)
  Acyl-[acyl-carrier protein] (C00173, C3H4OSR2)
  Acyl-carrier protein (C00229, HSR)
  Acyl phosphate (C02133, CH2O5PR)

[Substrate-product pairs]
  Acyl-[acyl-carrier protein] / Acyl-carrier protein (RC00039)

[Pathways]
  Glycerolipid metabolism (map00561)
  Metabolic pathways (map01100)

[Enzymes]
  phosphate acyltransferase (EC 2.3.1.274)

[Orthologs]
  phosphate acyltransferase (plsX, K03621): E. coli plsX
